# PTMS
Organism: Homo sapiens
Identifier: P20962
Protein name: Parathymosin

Regulation collected from pathway and interaction resources:
1. AR (Androgen receptor) regulates transcription of PTMS [HTRIdb; PMID 20610535]
2. hsa-miR-22-3p targets the mRNA of PTMS [miRTarBase; PMID 22493679]
3. Binding partners, no direction known: GET4 [HPRD, SPIKE; PMID 16169070]; NR3C1 [HPRD, SPIKE; PMID 10601862, 16189514]

Intercellular roles and location: intracellular